1,2-propanediol degradation in Enterococcus faecalis (strain ATCC 700802 / V583)

Class: Polyol metabolism

Member: Phosphate propanoyltransferase, gene pduL (EF_1621), UniProt Q834M4, EC 2.3.1.222
  propanoyl-CoA + phosphate = propanoyl phosphate + CoA [RHEA:28046]
  Cofactors: Zn(2+)
  Location: Cytoplasm
  Function: Involved in 1,2-propanediol (1,2-PD) degradation by catalyzing the conversion of propanoyl-CoA to propanoyl-phosphate.
